Disease: Alpha-N-acetylgalactosaminidase deficiency
KEGG disease H00146
Category: Inherited metabolic disorder, Lysosomal disease

Alpha-N-acetylgalactosaminidase (NAGA) deficiency is an autosomal recessive lysosomal storage disorder caused by deficiency of alpha-N-acetylgalactosaminidase, which removes terminal alpha-GalNAc monosaccharides from glycolipids and glycoproteins (primarily O-linked). The enzymatic defect results in inappropriate accumulation of substrates in various organ systems. NAGA deficiency is divided into three types. Type 1 is Schindler disease, characterized by mental retardation, spasticity ,and myoclonus. Type 2, known as Kanzaki disease, is an adult-onset disorder characterized by angiokeratoma corporis diffusum and mild intellectual impairment. Type 3 is an intermediate disorder with mild-to-moderate neurologic manifestations.

Genes
* NAGA (alpha-N-acetylgalactosaminidase)

Pathways
* Lysosome (hsa04142)
* Glycosphingolipid biosynthesis - globo and isoglobo series (hsa00603)

Parent group
* Glycoproteinoses
* Lysosomal storage disease

Subgroups
* Schindler disease
* Kanzaki disease

Classification
* Human diseases in ICD-11 classification > 05 Endocrine, nutritional or metabolic diseases > Metabolic disorders > Inborn errors of metabolism > 5C56  Lysosomal diseases

Cross-references
* ICD-11: 5C56.21
* MeSH: C536631
* OMIM: 609241 609242

References
* Sakuraba H et al. Structural and immunocytochemical studies on alpha-N-acetylgalactosaminidase deficiency (Schindler/Kanzaki disease). J Hum Genet 49:1-8 (2004) doi:10.1007/s10038-003-0098-z
* Michalski JC and Klein A. Glycoprotein lysosomal storage disorders: alpha- and beta-mannosidosis, fucosidosis and alpha-N-acetylgalactosaminidase deficiency. Biochim Biophys Acta 1455:69-84 (1999) doi:10.1016/S0925-4439(99)00077-0
* Clark NE and Garman SC. The 1.9 a structure of human alpha-N-acetylgalactosaminidase: The molecular basis of Schindler and Kanzaki diseases. J Mol Biol 393:435-47 (2009) doi:10.1016/j.jmb.2009.08.021
* Heese BA. Current strategies in the management of lysosomal storage diseases. Semin Pediatr Neurol 15:119-26 (2008) doi:10.1016/j.spen.2008.05.005
* Keulemans JL et al. Human alpha-N-acetylgalactosaminidase (alpha-NAGA) deficiency: new mutations and the paradox between genotype and phenotype. J Med Genet 33:458-64 (1996) PMID:8782044
